TRNA-queuosine biosynthesis in Baumannia cicadellinicola subsp. Homalodisca coagulata

Class: tRNA modification

Member: S-adenosylmethionine:tRNA ribosyltransferase-isomerase, gene queA (BCI_0596), UniProt Q1LSP1, EC 2.4.99.17
  7-aminomethyl-7-carbaguanosine(34) in tRNA + S-adenosyl-L-methionine = epoxyqueuosine(34) in tRNA + adenine + L-methionine + 2 H(+) [RHEA:32155]
  Location: Cytoplasm
  Function: Transfers and isomerizes the ribose moiety from AdoMet to the 7-aminomethyl group of 7-deazaguanine (preQ1-tRNA) to give epoxyqueuosine (oQ-tRNA).
  Evidence for the pathway: by sequence model
Member: NADPH-dependent 7-cyano-7-deazaguanine reductase, gene queF (BCI_0525), UniProt Q1LSV9, EC 1.7.1.13
  7-aminomethyl-7-carbaguanine + 2 NADP(+) = 7-cyano-7-carbaguanine + 2 NADPH + 3 H(+) [RHEA:13409]
  Location: Cytoplasm
  Evidence for the pathway: by sequence model
Member: Queuine tRNA-ribosyltransferase, gene tgt (BCI_0597), UniProt Q1LSP0, EC 2.4.2.29
  7-aminomethyl-7-carbaguanine + guanosine(34) in tRNA = 7-aminomethyl-7-carbaguanosine(34) in tRNA + guanine [RHEA:24104]
  Cofactors: Zn(2+)
  Evidence for the pathway: by sequence model
